Automatic matches of the figure's words to Homo sapiens gene names (unchecked): JAK3, IL1R1, REST, TGFBR1
Automatic matches of the figure's words to Mus musculus gene names (unchecked): Jak3, ras, Rest, Tgfbr1

Caption: Cytokines regulate KCa3.1 expression and activity. TGF-β1 inhibits catalase, thereby synthesizing hydrogen peroxide to activate KCa3.1. IL-4 and IL-1β upregulates AP-1 through JAK3/RAS/MEK/ERK and NF-κB signaling pathway, resulting in the initiation of KCa3.1 transcription. AP-1 can be upregulated by activated CaMKIV/CREB and p38 MAPK pathway, either. KCa3.1 activity is controlled by elevated cAMP in response to agents. (Created with BioRender.com).
Paper: Regulatory role of KCa3.1 in immune cell function and its emerging association with rheumatoid arthritis. Yi Lin, et al. Front Immunol. 2022;13:997621. PMC9580404, F3
Pathway figure: Regulatory role of KCa3.1 in immune cell function and its emerging association with rheumatoid arthritis
